benzoyl-β-D-glucopyranose biosynthesis

Organism: Arabidopsis thaliana
Source: AraCyc 15.0

Identifier: PWY-7468
Synonyms: benzoyl-β-D-glucose biosynthesis
Pathway class: Phenylpropanoid Derivative Biosynthesis
Linked pathways: benzoate -> benzoate biosynthesis I (CoA-dependent, β-oxidative)
Evidence: experimental
References: PMID 16995908, 22639586, 21876149, 21443624, 20835386, 10536024, 15148404, 20040536, 23532069, 23258535

Summary:
Avenacins are triterpene glucosides which act as phytoalexins and allelopathic agents conferring resistance against soil-borne pathogens and influencing the development of close neighbors [PMID 10536024, 16995908]. The occurrence of the phytoalexic avenacins appears to be restricted to the genus Avena which is an expression of a highly specialized defense biochemistry. In general, triterpenes are valued compounds with a wide range of commercial applications and because of that in the focus of metabolic engineering. One of the major goals is to re-introduce lost traits of resistance into cultivated crops [PMID 22639586].

As a general rule genes in plant biochemical pathways, unlike bacterial biochemical pathways, have been regarded as unlinked. However, the avenacin biosynthesis appears to be carried out by an avenacin biosynthetic gene cluster which implies a high degree of coordination regarding avenacin synthesis, transport and sequestration, all of which must be precisely orchestrated in time and space between different cell organelles and compartments [PMID 21876149, 15148404, 21443624, 20040536].

The formation of benzoyl-β-D-glucopyranose (this pathway) as acyl-donor is critical for the biosynthesis of avenacin A-2 (see avenacin A-2 biosynthesis) and the other benzoate acylated avenacin, i.e. avenacin B-2. It has been demonstrated that the C-21 acylation of the avenacin skeleton is pivotal for the biological activity of this antimicrobial agent [PMID 20835386]. 

The glucosylation of benzoate is catalyzed by two glucosyltransferases, SAD10 (UGT74H5) and UGT74H6 which are capable to glucosylate both anthranilate and benzoate. SAD10 appears to be included in the avenacin biosynthetic gene cluster but UGT74H6, although catalyzing the same reaction, albeit with lower efficiency, may have other or additional biochemical functions in Avena [PMID 23258535]. Co-expression of three SAD gens, i.e. SAD9 (anthranilate N-methyltransferase), SAD10 (N-methylanthranilate glucosyltransferase) and SAD7 (des-acyl avenacin A acyltransferase) demonstrated that those SAD genes are involved in consecutive steps of the acylation of avenacin and that a loss of any of them resulted in enhanced disease susceptibility of the respective mutant [PMID 23532069].

Reaction steps:
1. benzoate + UDP-α-D-glucose => benzoyl-β-D-glucopyranose + UDP (EC 2.4.1; RXN-11660)
   enzyme: AT2G43840.1, encoded by AT2G43840.1; evidence: computational
   enzyme: benzoate glucosyltransferase, encoded by UGT74F1 (AT2G43840.2); Km benzoate 260 µM; evidence: experimental, PMID 11641410. Note: According to [PMID 11641410], the KM for benzoate is 0.26 mM and the kcat / KM is 0.97 mM^-1 s^-1.
   enzyme: benzoate glucosyltransferase, encoded by UGT74F2 (AT2G43820.1); Km UDP-D-glucose 130 µM, benzoate 80 µM; evidence: experimental, PMID 17085977, 11641410. Note: The kinetic properties of this enzyme have been tested on two separate occassions.  According to [PMID 11641410], the KM for benzoate is 0.08 mM and the kcat / KM is 3.97 mM^-1 s^-1.   According to [PMID 17085977], when the substrate is benzoate, the KM for benzoate is 0.54 mM, the Vmax is 0.41 μM/min, the kcat is 0.44 s^-1 and the kcat / KM is 0.82 μM^-1 s^-1. When the substrate is UDP-D-glucose, the KM for UDP-D-glucose is 0.13 mM, the Vmax is 0.23 μM/min, the kcat is 0.25 s^-1 and the kcat / KM is 1.92 μM^-1 s^-1.

Genes (2): UGT74F1, UGT74F2
